Organism: Homo sapiens
Modification: ubiquitination

Substrates and sites (the sources may list a subunit or partner of the modifying enzyme):
BAX: Lys128 [SIGNOR; PMID 28760928]
HIF1A: Lys477 [SIGNOR; PMID 29180628]
LTF: Lys649 [SIGNOR; PMID 32786404]
PHGDH: Lys330 [SIGNOR; PMID 32478681]
SQSTM1: Lys13 [SIGNOR; PMID 26746706]

Enzyme: PRKN
Protein name: E3 ubiquitin-protein ligase parkin